MNXR163696: ATP:cob(II)alamin Cobeta-adenosyltransferase

Reaction: 2 adenosylcob(III)alamin (MNXM1104551) + 2 triphosphate (MNXM332) + [Oxidized NADPH---hemoprotein reductase] (MNXM729103) = 2 Vitamin B12r (MNXM1104738) + 2 ATP (MNXM3) + [Reduced NADPH---hemoprotein reductase] (MNXM728239)
Not balanced or not checked.
Compounds:
- adenosylcob(III)alamin (MNXM1104551; chebi:18408), C72H100CoN18O17P, charge 0, SMILES CC1=CC2=C(C=C1C)[N+]1=CN2[C@H]2O[C@H](CO)[C@@H](OP(=O)([O-])O[C@H](C)CNC(=O)CC[C@@]3(C)C4=C(C)C5=[N+]6C(=CC7=[N+]8C(=C(C)C9=[N+]%10[C@@](C)([C@@H]([C@@H]3CC(N)=O)N4[Co-3]168%10C[C@H]1O[C@@H](N3C=NC4=C3N=CN=C4N)[C@H](O)[C@@H]1O)[C@@](C)(CC(N)=O)[C@@H]9CCC(N)=O)[C@@](C)(CC(N)=O)[C@@H]7CCC(N)=O)C(C)(C)[C@@H]5CCC(N)=O)[C@H]2O
- triphosphate (MNXM332; chebi:18036), O10P3, charge -5, SMILES O=P([O-])([O-])OP(=O)([O-])OP(=O)([O-])[O-]
- [Oxidized NADPH---hemoprotein reductase] (MNXM729103; keggC:C03161)
- Vitamin B12r (MNXM1104738; seedM:cpd00423), C62H87CoN13O14P, charge -1, SMILES CC1=C(C)C=C2C(=C1)N1C=[N+]2[C@H]2O[C@H](CO)[C@@H](OP(=O)([O-])O[C@H](C)CNC(=O)CC[C@@]3(C)C4=C(C)C5=[N+]6C(=CC7=C(CCC(N)=O)[C@](C)(CC(N)=O)C8=C(C)C9=[N+]%10[C@@](C)([C@@H]([C@@H]3CC(N)=O)N4[Co-3]16%10N78)[C@@](C)(CC(N)=O)[C@@H]9CCC(N)=O)C(C)(C)[C@@H]5CCC(N)=O)[C@H]2O
- ATP (MNXM3; chebi:30616), C10H12N5O13P3, charge -4, SMILES NC1=NC=NC2=C1N=CN2[C@@H]1O[C@H](COP(=O)([O-])OP(=O)([O-])OP(=O)([O-])[O-])[C@@H](O)[C@H]1O
- [Reduced NADPH---hemoprotein reductase] (MNXM728239; keggC:C03024)
EC numbers: 2.5.1.17 (corrinoid adenosyltransferase)

The same reaction in each source database:
- KEGG R12183 (ATP:cob(II)alamin Cobeta-adenosyltransferase): 2 ATP + 2 Cob(II)alamin + [Reduced NADPH---hemoprotein reductase] <=> 2 Triphosphate + 2 Cobamide coenzyme + [Oxidized NADPH---hemoprotein reductase]
